ODC1 (Homo sapiens): relations recorded in HumanCyc
These relations were computed from reaction records, so a cited paper may support only one of the underlying steps.

ODC1 catalyses a step that follows the step catalysed by GATM [PMID 2317811, 2318872, 3800397, 8547310, 10623504].
ODC1 catalyses a step that precedes the step catalysed by SAT1 [PMID 2317811, 2318872, 10623504, 12803540]; SAT2 [PMID 2317811, 2318872, 10623504, 12803540]; SRM [PMID 2069720, 2317811, 2318872, 2730590, 8343131, 10623504].